# OGT-TRAK1-TRAK2 complex
Organism: Rattus norvegicus
Source: CORUM 5.0

Subunits:
1. Ogt
2. Trak1
3. Trak2